Pathway: osmoregulated periplasmic glucan (OPG) biosynthesis
Organism: Salmonella paratyphi B (strain ATCC BAA-1250 / SPB7)

Class: Glycan metabolism

Member: Phosphoglycerol transferase I, gene mdoB (SPAB_05714), UniProt A9N7A9, EC 2.7.8.20
  a phosphatidylglycerol + a membrane-derived-oligosaccharide D-glucose = a 1,2-diacyl-sn-glycerol + a membrane-derived-oligosaccharide 6-(glycerophospho)-D-glucose.
  Location: Cell inner membrane; Multi-pass membrane protein
  Function: Transfers a phosphoglycerol residue from phosphatidylglycerol to the membrane-bound nascent glucan backbones.
  Evidence for the pathway: by sequence model
Member: Glucans biosynthesis protein C, gene mdoC (SPAB_02383), UniProt A9N5R5, EC 2.1.-.-
  Location: Cell membrane; Multi-pass membrane protein
  Function: Necessary for the succinyl substitution of periplasmic glucans. Could catalyze the transfer of succinyl residues from the cytoplasmic side of the membrane to the nascent glucan backbones on the periplasmic side of the membrane.
  Evidence for the pathway: by sequence model
